Reaction catalysed:
- Selective cleavage of Arg-|-Ile bond in factor X to form factor Xa

Swiss-Prot proteins (7 in 7 organisms):
- Bos taurus (Bovine): F7 (P22457)
- Homo sapiens (Human): F7 (P08709)
- Mus musculus (Mouse): F7 (P70375)
- Oryctolagus cuniculus (Rabbit): F7 (P98139)
- Pan paniscus (Pygmy chimpanzee) (Bonobo): F7 (Q2F9P4)
- Pan troglodytes (Chimpanzee): F7 (Q2F9P2)
- Rattus norvegicus (Rat): F7 (Q8K3U6)

This is EC 3.4.21.21, coagulation factor VIIa.
Class: Hydrolases (EC 3.-.-.-) > Acting on peptide bonds (peptidases) (EC 3.4.-.-) > Serine endopeptidases (EC 3.4.21.-)
Comments:
- Formed from the precursor factor VII.
- The cattle enzyme is more readily inhibited by diisopropyl fluorophosphate than the human.
- Belongs to peptidase family S1.
